Pathway enrichment analysis of differentially expressed genes in male and female high-fibre offpsring
Maternal dietary fibre intake results in sex-specific single-cell molecular changes in the heart of the offspring. Chaoran Yang, et al. Clin Sci (Lond). 2025 Nov 27;139(22). PMC12751069, F4

A-B. Mac1 and C-D. Endo1 population in male and female high-fibre offspring. Pathways enriched in up-regulated genes are in red, while pathways enriched in down-regulated genes are in blue

Text mining of the figure suggests these Homo sapiens genes: MAG, RET, PROC, ADAM19, ENDO1, TG, CAT, SET, MRX14, LYZ
Text mining of the figure suggests these Mus musculus genes: Cle, Mag, Ret, Proc, cod, Adam19, Cor, Tg, Cat, Set, ag, Ad
